Biosynthesis of E-492, E-975 in Streptomyces sp. Eco86

Organism: Streptomyces sp. Eco86 (NCBI taxon 358765)
Biosynthetic class: PKS
Locus: DQ272521.1
Annotation: completeness unknown, quality questionable, entry retired (Retired in the 2.0 release for unknown reasons).

Compounds
- E-492: C22H34O6, 394.2355 Da; SMILES C\C=C(/C)C(O)C(C)\C=C\C=C\CCC(O)CC1=C(C)C(=O)C(O)(O1)C(C)O; database ids npatlas:NPA016270
- E-975: C23H36O6, 408.2512 Da; SMILES CC\C=C(/C)C(O)C(C)\C=C\C=C\CCC(O)CC1=C(C)C(=O)C(O)(O1)C(C)O; database ids npatlas:NPA013786, pubchem:11509754

References: PMID 16724457